One subsystem of iLF82_1304, a genome-scale metabolic model of Escherichia coli LF82: 9 reactions and 10 genes.

- Glycolaldehyde + H2O + NAD+ => Glycolate + 2 H+ + NADH in the cytosol. Glycolaldehyde dehydrogenase (EC 1.2.1.21), encoded by aldA [LF82_0064]. Rhea 20004, 20002; KEGG R01333; MetaNetX MNXR100060.
- 10-Formyltetrahydrofolate + H2O => Formate + H+ + 5,6,7,8-Tetrahydrofolate in the cytosol. Formyltetrahydrofolate deformylase (EC 3.5.1.10), encoded by purU [LF82_1786]. Rhea 19833, 19835; KEGG R00944; MetaNetX MNXR99669.
- ATP + Formate + 5,6,7,8-Tetrahydrofolate => 10-Formyltetrahydrofolate + ADP + Phosphate in the cytosol. Formate-tetrahydrofolate ligase (EC 6.3.4.3), no gene assigned. Rhea 20221, 20223; KEGG R00943; MetaNetX MNXR99672.
- H2O + 5,10-Methenyltetrahydrofolate <=> 10-Formyltetrahydrofolate + H+ in the cytosol. Methenyltetrahydrofolate cyclohydrolase (EC 3.5.4.9, 1.5.1.15), encoded by folD [LF82_0724]. Rhea 23701, 23700; KEGG R01655; MetaNetX MNXR101748.
- Glycine + NAD+ + 5,6,7,8-Tetrahydrofolate => CO2 + 5,10-Methylenetetrahydrofolate + NADH + Ammonium in the cytosol. Glycine Cleavage System (EC 1.4.4.2, 1.8.1.4, 2.1.2.10), encoded by gcvH [LF82_0819] and gcvP [LF82_0820] and gcvT [LF82_0822] and lpd [LF82_1218]. Rhea 27760, 27759; KEGG R01221; MetaNetX MNXR100330.
- 5,10-Methylenetetrahydrofolate + NADP+ <=> 5,10-Methenyltetrahydrofolate + NADPH in the cytosol. Methylenetetrahydrofolate dehydrogenase (NADP) (EC 1.5.1.5), encoded by folD [LF82_0724]. Rhea 22814, 22813; KEGG R01220; MetaNetX MNXR101749.
- H2O + 5,10-Methenyltetrahydrofolate => 5-Formyltetrahydrofolate + H+ in the cytosol. Tetrahydrofolate aminomethyltransferase (EC 2.1.2.10), encoded by glyA [LF82_0891]. Rhea 34770, 34769; KEGG R02300; MetaNetX MNXR99614.
- 5-Formyltetrahydrofolate + H+ => H2O + 5,10-Methenyltetrahydrofolate in the cytosol. Aminomethyltransferase (EC 2.1.2.10), encoded by ygfA [LF82_3168]. Rhea 34770, 34769; KEGG R02300; MetaNetX MNXR99614.
- 2 H+ + 5,10-Methylenetetrahydrofolate + NADH => 5-Methyltetrahydrofolate + NAD+ in the cytosol. 5,10-methylenetetrahydrofolate reductase (NADH) (EC 1.5.1.20), encoded by metF [LF82_1321]. Rhea 19822, 19823; KEGG R07168; MetaNetX MNXR101751.

Genes: purU, ygfA, gcvH, gcvP, gcvT, lpd, aldA, folD, metF, glyA

Subsystem: Folate Metabolism